Metabolic memory
Advances in Molecular Mechanisms and Precision Interventions of Cardiovascular Injuries Related to Glucose and Lipid Metabolism Disorders. Li Wu, et al. Rev Cardiovasc Med. 2025 Oct;26(10). PMC12593741, F3

Metabolic memory. HBP, hexosamine biosynthesis pathway. Arrows indicate the direction of change in the glucolipid metabolic disorder (GLMD) state: down arrows (↓) represent inhibition, decrease, or downregulation. The figure was created with figdraw (https://www.figdraw.com/)

Possible Homo sapiens genes, matched automatically to the figure's text: OGA, FOXO1, SGK1, RAF1, STAT1, VEGFA
